A human disease entry

Genes
EXTL3 (exostosin like glycosyltransferase 3)

Pathways
Glycosaminoglycan biosynthesis - heparan sulfate / heparin (hsa00534)

Networks
Glycosaminoglycan biosynthesis (nt06029)

The disease described above: Immunoskeletal dysplasia with neurodevelopmental abnormalities
KEGG disease H02491
Category: Congenital malformation

Immunoskeletal dysplasia with neurodevelopmental abnormalities (ISDNA) is an autosomal recessive syndrome caused by mutations in EXTL3. ISDNA is characterized by severe skeletal dysplasia, T cell immunodeficiency, and developmental delay. EXTL3 encodes a glycosyltransferase involved in heparan sulfate biosynthesis.

Classification
Human diseases in ICD-11 classification > 04 Diseases of the immune system > Primary immunodeficiencies > 4A01  Primary immunodeficiencies due to disorders of adaptive immunity
Pathway-based classification of diseases > Glycan/glycoprotein metabolism > nt06029  Glycosaminoglycan biosynthesis

Cross-references
ICD-11: 4A01.3
ICD-10: D82.2
OMIM: 617425

References
Oud MM et al. Mutations in EXTL3 Cause Neuro-immuno-skeletal Dysplasia Syndrome. Am J Hum Genet 100:281-296 (2017) doi:10.1016/j.ajhg.2017.01.013
Volpi S et al. EXTL3 mutations cause skeletal dysplasia, immune deficiency, and developmental delay. J Exp Med 214:623-637 (2017) doi:10.1084/jem.20161525
